Left side:
- uridine(35) in tRNA(Tyr): GENERIC:15608; reactive part UMP residue (CHEBI:65315)
Right side:
- pseudouridine(35) in tRNA(Tyr): GENERIC:15607; reactive part psi-uridine residue (CHEBI:65314)
Reaction SMILES (left to right): *O[C@H]1[C@@H](O)[C@H](N2C=CC(=O)NC2=O)O[C@@H]1COP(*)(=O)[O-]>>*O[C@H]1[C@@H](O)[C@H](C2=CNC(=O)NC2=O)O[C@@H]1COP(*)(=O)[O-]
Status: approved, chemically balanced.

Enzymes curated in Swiss-Prot (6 proteins, 6 organisms):
- Escherichia coli (strain K12): rluF, Dual-specificity RNA pseudouridine synthase RluF (P32684; experimental; PMID:27551044)
- Escherichia coli O157:H7: rluF, Dual-specificity RNA pseudouridine synthase RluF (Q8X4L9; by similarity)
- Escherichia coli O6:H1 (strain CFT073 / ATCC 700928 / UPEC): rluF, Dual-specificity RNA pseudouridine synthase RluF (Q8FB47; by similarity)
- Salmonella typhi: rluF, Dual-specificity RNA pseudouridine synthase RluF (Q8Z1V3; by similarity)
- Salmonella typhimurium (strain LT2 / SGSC1412 / ATCC 700720): rluF, Dual-specificity RNA pseudouridine synthase RluF (Q8ZKL1; by similarity)
- Shigella flexneri: rluF, Dual-specificity RNA pseudouridine synthase RluF (Q83IR6; by similarity)

Literature: PMID:27551044

These participants make up RHEA:60556: uridine(35) in tRNA(Tyr) = pseudouridine(35) in tRNA(Tyr)
Gene Ontology function: GO:0106029 tRNA pseudouridine synthase activity
Cross-references: EcoCyc RXN0-7253; MetaCyc RXN0-7253
Specific form of: a uridine in tRNA = a pseudouridine in tRNA (RHEA:54572)
